iYS1720: Threonine and Lysine Metabolism
Organism: Salmonella pan-reactome
18 reactions and 19 genes.

1. L-allo-threonine dehydrogenase, EC 1.1.1.381
   L-Allo-threonine + NADP+ <-> L-2-Amino-3-oxobutanoate + H+ + NADPH  (cytosol)
   Genes: YdfG

2. L-2-amino-3-oxobutanoate decarboxylation (spontaneous), EC 1.1.1.381
   L-2-Amino-3-oxobutanoate + H+ -> Aminoacetone + CO2  (cytosol)
   Genes: none (spontaneous)

3. Homoserine dehydrogenase (NADPH), EC 1.1.1.3
   L-Homoserine + NADP+ <-> L-Aspartate 4-semialdehyde + H+ + NADPH  (cytosol)
   Genes: MetL or ThrA

4. Dihydrodipicolinate synthase
   L-Aspartate 4-semialdehyde + Pyruvate -> 2,3-Dihydrodipicolinate + 2 H2O + H+  (cytosol)
   Genes: DapA

5. Dihydrodipicolinate reductase (NADPH), EC 1.3.1.26
   2,3-Dihydrodipicolinate + H+ + NADPH -> NADP+ + 2,3,4,5-Tetrahydrodipicolinate  (cytosol)
   Genes: DapB

6. Tetrahydrodipicolinate succinylase, EC 2.3.1.117
   H2O + Succinyl-CoA + 2,3,4,5-Tetrahydrodipicolinate -> CoA + N-Succinyl-2-L-amino-6-oxoheptanedioate  (cytosol)
   Genes: DapD

7. Succinyldiaminopimelate transaminase, EC 2.6.1.17
   2-Oxoglutarate + N-Succinyl-LL-2,6-diaminoheptanedioate <-> L-Glutamate + N-Succinyl-2-L-amino-6-oxoheptanedioate  (cytosol)
   Genes: ArgD (can also be spontaneous)

8. Aspartate-semialdehyde dehydrogenase, EC 1.2.1.11
   L-Aspartate 4-semialdehyde + NADP+ + Phosphate <-> 4-Phospho-L-aspartate + H+ + NADPH  (cytosol)
   Genes: Asd

9. Aspartate kinase, EC 2.7.2.4
   L-Aspartate + ATP <-> 4-Phospho-L-aspartate + ADP  (cytosol)
   Genes: ThrA or MetL or LysC

10. Homoserine kinase, EC 2.7.1.39
   ATP + L-Homoserine -> ADP + H+ + O-Phospho-L-homoserine  (cytosol)
   Genes: ThrB

11. Threonine synthase, EC 4.2.3.1
   H2O + O-Phospho-L-homoserine -> Phosphate + L-Threonine  (cytosol)
   Genes: ThrC

12. Threonine aldolase, EC 4.1.2.5, 4.1.2.48
   L-Threonine -> Acetaldehyde + Glycine  (cytosol)
   Genes: GlyA or LtaA

13. Phospho-L-threonine phosphatase (periplasmic), EC 3.1.3
   H2O + L-Threonine O-3-phosphate -> Phosphate + L-Threonine  (periplasm)
   Genes: AphA

14. Succinyl-diaminopimelate desuccinylase, EC 3.5.1.18
   H2O + N-Succinyl-LL-2,6-diaminoheptanedioate -> LL-2,6-Diaminoheptanedioate + Succinate  (cytosol)
   Genes: DapE

15. Diaminopimelate epimerase, EC 5.1.1.7
   LL-2,6-Diaminoheptanedioate <-> Meso-2,6-Diaminoheptanedioate  (cytosol)
   Genes: DapF

16. Diaminopimelate decarboxylase, EC 4.1.1.20
   Meso-2,6-Diaminoheptanedioate + H+ -> CO2 + L-Lysine  (cytosol)
   Genes: LysA

17. Lysine decarboxylase, EC 4.1.1.18
   H+ + L-Lysine -> 1,5-Diaminopentane + CO2  (cytosol)
   Genes: LdcC or CadA

18. L-allo-Threonine Aldolase
   L-Allo-threonine -> Acetaldehyde + Glycine  (cytosol)
   Genes: GlyA or LtaA